An enzyme

## Reaction
* cysteamine + O2 = hypotaurine

## Reactions in KEGG
* Cysteamine + Oxygen <=> Hypotaurine (R02467)

## Substrates
* cysteamine; O2

## Products
* hypotaurine

## Pathways
* Taurine and hypotaurine metabolism (map00430)
* Metabolic pathways (map01100)

Name of this enzyme: cysteamine dioxygenase
EC 1.13.11.19
Class: Oxidoreductases > Acting on single donors with incorporation of molecular oxygen (oxygenases) > With incorporation of two atoms of oxygen
Systematic name: 2-aminoethanethiol:oxygen oxidoreductase
Also called: ADO (gene name); persulfurase; cysteamine oxygenase; cysteamine:oxygen oxidoreductase

## Comment
* A non-heme iron protein that is involved in the biosynthesis of taurine. 3-Aminopropanethiol (homocysteamine) and 2-sulfanylethan-1-ol (2-mercaptoethanol) can also act as substrates, but glutathione, cysteine, and cysteine ethyl- and methyl esters are not good substrates [1,3].

## Orthologs
* cysteamine dioxygenase (ADO, K10712): human ADO

## History
* EC 1.13.11.19 created 1972, modified 2006

## References
* Cavallini D et al. The enzymatic oxidation of cysteamine to hypotaurine. Purification and properties of the enzyme. J Biol Chem 241:3189-96 (1966) PMID:5912113
* Wood JL and Cavallini D. Enzymic oxidation of cysteamine to hypotaurine in the absence of a cofactor. Arch Biochem Biophys 119:368-72 (1967) PMID:6052430
* Cavallini D et al. The specificity of cysteamine oxygenase. FEBS Lett 56:348-51 (1975) PMID:1157952
* Richerson RB and Ziegler DM. Cysteamine dioxygenase. Methods Enzymol 143:410-5 (1987) PMID:3657558
* Dominy JE Jr et al. Discovery and characterization of a second mammalian thiol dioxygenase, cysteamine dioxygenase. J Biol Chem 282:25189-98 (2007) PMID:17581819
